The RIC3 Protein (RIC3) Family (TC 8.A.71)

Transporter Classification Database family. Class 8: Accessory Factors Involved in Transport; subclass 8.A: Auxiliary transport proteins. 4 transport systems.

8.A.71.1.1  The RIC3 (RIC-3) protein of 369 aas and 2 TMSs. Promotes functional expression of homomeric alpha-7 and alpha-8 nicotinic acetylcholine receptors at the cell surface (Castelán et al. 2008). Also promotes functional expression of homomeric serotoninergic 5-HT3 receptors, and of heteromeric acetylcholine receptors alpha-3/beta-2, alpha-3/beta-4, alpha-4/beta-2 and alpha-4/beta-4.7. It interacts directly with the cytoplasmic domain of the serotonin receptor (TC# 1.A.9.2.3) (Nishtala et al. 2016). The artificial intelligence program AlphaFold2 predicted structures for NACHO and RIC-3. NACHO is highly conserved in sequence and structure across species, but RIC-3 is not. How do disordered RIC-3 isoforms from C. elegans to humans interact with alpha7 nAChR subunits despite having little sequence homology across RIC-3 species? Two models from the literature about how RIC-3 assists alpha7 nAChR assembly have been evaluated, considering recent structural information about the receptor and its chaperones (Loring 2022). The binding motifs for RIC-3 in 5-HT3A receptor subunits at two locations have been identified (Do and Jansen 2023).
Example: RIC3 of Homo sapiens
Protein: RIC3 (Q7Z5B4) - Protein RIC-3 - Homo sapiens (Human) - 1 TMS - Endoplasmic reticulum membrane / Single-pass membrane protein

8.A.71.1.2  Ric-3 protein of 505 aas and 2 TMSs
Example: Ric-3 of Drosophila melanogaster (Fruit fly)
Protein: RIC-3 (Q9W2N4) - RIC-3, isoform C - Drosophila melanogaster (Fruit fly) - 2 TMS

8.A.71.1.3  Ric-3, isoform J of 472 aas and 2 TMSs.
Example: Ric-3 of Drosophila melanogaster (Fruit fly)
Protein: RIC-3 (E1JGP5) - RIC-3, isoform J - Drosophila melanogaster (Fruit fly) - 2 TMS

8.A.71.1.4  Ric-3 protein of 394 aas and 2 TMSs.
Example: Ric-3 of Caenorhabditis vulgaris
Protein: E3M513 - CRE-RIC-3 protein - Caenorhabditis remanei - 2 TMS